Curated chemical-gene interactions, Comparative Toxicogenomics Database
Organism: Rattus norvegicus

The compound results in increased expression of protein:
- Agtr2, Prkce (PMID 11893553)

The compound results in decreased activity of protein modified form:
- Agt (PMID 9176287)

The compound results in decreased susceptibility to protein:
- Agt (PMID 18300857)

The compound results in decreased activity of protein:
- Agtr2 (PMID 11509473)

The compound results in decreased expression of mRNA:
- Agtr2 (PMID 9336375)

The compound results in increased expression of mRNA:
- Agtr2 (PMID 11893553)

Interactions in context:
- the compound inhibits the reaction [diminazene aceturate results in increased expression of ACE2 protein] (PMID 28688122)
- the compound affects the reaction [AGT protein promotes the reaction [PTPN6 protein binds to MTUS1 protein]] (PMID 17068200)
- the compound inhibits the reaction [AGT protein results in increased abundance of Nitric Oxide] (PMID 14597853)
- the compound inhibits the reaction [AGT protein results in increased expression of ANGPT1 mRNA] (PMID 14638905)
- the compound inhibits the reaction [AGT protein results in increased expression of ANGPT2 mRNA] (PMID 14638905)
- the compound inhibits the reaction [AGT protein results in increased expression of EDN1 protein] (PMID 15007106)
- the compound inhibits the reaction [AGT protein results in increased expression of KDR mRNA] (PMID 14638905)
- the compound inhibits the reaction [AGT protein results in increased expression of MAP2 protein] (PMID 17068200)
- the compound inhibits the reaction [AGT protein results in increased expression of SPP1 mRNA] (PMID 11115077)
- the compound inhibits the reaction [AGT protein results in increased expression of SPP1 protein] (PMID 11115077)
- the compound inhibits the reaction [AGT protein results in increased expression of TEK mRNA] (PMID 14638905)
- the compound inhibits the reaction [AGT protein results in increased expression of TUBB3 protein] (PMID 17068200)
- the compound inhibits the reaction [AGT protein results in increased expression of UBE2V2 protein] (PMID 17068200)
- the compound inhibits the reaction [AGT protein results in increased expression of VEGFA mRNA] (PMID 14638905, 14718351)
- the compound inhibits the reaction [AGT protein results in increased expression of VEGFA protein] (PMID 14638905, 14718351)
- the compound promotes the reaction [AGT protein results in increased abundance of Prostaglandins E] (PMID 19246637)
- the compound binds to and results in decreased activity of AGTR2 protein (PMID 18300857, 19151255)
- [the compound binds to and results in decreased activity of AGTR2 protein] which affects the susceptibility to Phenylephrine (PMID 19151255)
- [the compound results in decreased activity of AGTR2 protein] inhibits the reaction [Valsartan results in increased abundance of Cyclic GMP] (PMID 16982965)
- [the compound results in decreased activity of AGTR2 protein] which results in decreased susceptibility to Estradiol (PMID 18388195)
- [the compound results in decreased activity of AGTR2 protein] which results in decreased susceptibility to Valsartan (PMID 16982965)
- the compound inhibits the reaction [Streptozocin results in increased expression of CCL2 mRNA] (PMID 15284299)
- the compound inhibits the reaction [Ethylene Glycol results in increased expression of CCL5 protein] (PMID 16284884)
- the compound inhibits the reaction [benazepril promotes the reaction [Valsartan results in increased expression of KNG1 protein modified form]] (PMID 11509473)
- the compound inhibits the reaction [Valsartan promotes the reaction [benazepril results in increased expression of KNG1 protein modified form]] (PMID 11509473)
- the compound inhibits the reaction [Ethylene Glycol results in increased expression of NFKB1 protein] (PMID 16284884)
- the compound inhibits the reaction [Streptozocin results in increased expression of VEGFA mRNA] (PMID 14718351)
- the compound inhibits the reaction [Streptozocin results in increased expression of VEGFA protein] (PMID 14718351)

Effects on cell and tissue processes:
- the compound inhibits the reaction [Streptozocin results in increased apoptotic process], in Kidney (PMID 15056984)
- the compound inhibits the reaction [AGT protein inhibits the reaction [Rotenone results in increased cell death]], in Mesencephalon, Cells, Cultured (PMID 15910763)
- [Losartan co-treated with the compound] inhibits the reaction [[lead acetate affects nitric oxide metabolic process] which results in increased secretion of Nitric Oxide], in Aorta (PMID 32791093)
- [Losartan co-treated with the compound] inhibits the reaction [[Phenylephrine co-treated with lead acetate] affects nitric oxide metabolic process], in Aorta (PMID 32791093)
- the compound inhibits the reaction [[lead acetate affects nitric oxide metabolic process] which results in increased secretion of Nitric Oxide], in Aorta (PMID 32791093)
- the compound inhibits the reaction [[Phenylephrine co-treated with lead acetate] affects nitric oxide metabolic process], in Aorta (PMID 32791093)
- [the compound co-treated with NG-Nitroarginine Methyl Ester] inhibits the reaction [lead acetate inhibits the reaction [Phenylephrine results in increased vasoconstriction]], in Aorta (PMID 32791093)
- [the compound co-treated with NG-Nitroarginine Methyl Ester] promotes the reaction [Phenylephrine results in increased vasoconstriction], in Aorta (PMID 32791093)
- the compound inhibits the reaction [lead acetate inhibits the reaction [Phenylephrine results in increased vasoconstriction]], in Aorta (PMID 32791093)

Compound: PD 123319 (MeSH C073402)
